Pathway: D-ribose degradation
Organism: Yersinia pseudotuberculosis serotype O:1b (strain IP 31758)

Class: Carbohydrate metabolism

Sub-pathway: D-ribose 5-phosphate from beta-D-ribopyranose
Step 1 of 2: D-ribose pyranase, gene rbsD (YpsIP31758_0007), UniProt A7FCN3, EC 5.4.99.62
  beta-D-ribopyranose = beta-D-ribofuranose [RHEA:25432]
  Location: Cytoplasm
  Evidence for the pathway: by sequence model
